Protoporphyrin-IX biosynthesis in Maridesulfovibrio salexigens (strain ATCC 14822 / DSM 2638 / NCIMB 8403 / VKM B-1763) (Desulfovibrio salexigens)

Class: Porphyrin-containing compound metabolism

Sub-pathway: 5-aminolevulinate from L-glutamyl-tRNA(Glu)
Step 1 of 2: Glutamyl-tRNA reductase, gene hemA (Desal_1970), UniProt C6BV55, EC 1.2.1.70
  (S)-4-amino-5-oxopentanoate + tRNA(Glu) + NADP(+) = L-glutamyl-tRNA(Glu) + NADPH + H(+) [RHEA:12344]
  Function: Catalyzes the NADPH-dependent reduction of glutamyl-tRNA(Glu) to glutamate 1-semialdehyde (GSA).
  Evidence for the pathway: by sequence model

Sub-pathway: coproporphyrinogen-III from 5-aminolevulinate
Step 2 of 4: Porphobilinogen deaminase, gene hemC (Desal_0642), UniProt C6BYB7, EC 2.5.1.61
  4 porphobilinogen + H2O = hydroxymethylbilane + 4 NH4(+) [RHEA:13185]
  Cofactors: dipyrromethane
  Function: Tetrapolymerization of the monopyrrole PBG into the hydroxymethylbilane pre-uroporphyrinogen in several discrete steps.
  Evidence for the pathway: by sequence model
